# Sia-alpha-2,3-Gal-beta-1,4-GlcNAc-R:alpha 2,8-sialyltransferase (gene ST8SIA3, UniProt O43173, HMDBP14213); also called Alpha-2,8-sialyltransferase 8C, Alpha-2,8-sialyltransferase III, ST8 alpha-N-acetyl-neuraminide alpha-2,8-sialyltransferase 3, Sialyltransferase 8C, Sialyltransferase St8Sia III, SIAT8-C, ST8SiaIII

Organism: Homo sapiens
EC: 2.4.3.-, 2.4.3.8
Specific function: Catalyzes the transfer of sialic acid from a CMP-linked sialic acid donor onto the terminal sialic acid of an acceptor through alpha-2,8-linkages. Is active with alpha-2,3-linked, alpha-2,6-linked and alpha-2,8-linked sialic acid of N-linked oligosaccharides of glycoproteins and glycolipids. Displays preference for substrates with alpha-2,3-linked terminal sialic acid. It can form polysialic acid in vitro directly on alpha-2,3-, alpha-2,6-, or alpha-2,8-linked sialic acid.
Domains: Glyco_transf_29 (PF00777)

## Pathways
protein glycosylation

## Gene Ontology
Biological process: protein sialylation; glycoprotein metabolic process; N-glycan processing; ganglioside biosynthetic process; oligosaccharide metabolic process; protein glycosylation; glycosphingolipid biosynthetic process
Cellular component: Golgi membrane; integral to membrane
Molecular function: sialic acid binding; alpha-N-acetylneuraminate alpha-2,8-sialyltransferase activity; sialyltransferase activity; identical protein binding

## References
PMID 14702039, PMID 15489334, PMID 9826427, PMID 10766765, PMID 26192331